Pathway: pyridoxine 5'-phosphate biosynthesis
Organism: Laribacter hongkongensis (strain HLHK9)

Class: Cofactor biosynthesis

Sub-pathway: pyridoxine 5'-phosphate from D-erythrose 4-phosphate
Step 3 of 5: Phosphoserine aminotransferase, gene serC (LHK_01839), UniProt C1D8N3, EC 2.6.1.52
  O-phospho-L-serine + 2-oxoglutarate = 3-phosphooxypyruvate + L-glutamate [RHEA:14329]
  4-(phosphooxy)-L-threonine + 2-oxoglutarate = (R)-3-hydroxy-2-oxo-4-phosphooxybutanoate + L-glutamate [RHEA:16573]
  Cofactors: pyridoxal 5'-phosphate
  Location: Cytoplasm
  Function: Catalyzes the reversible conversion of 3-phosphohydroxypyruvate to phosphoserine and of 3-hydroxy-2-oxo-4-phosphonooxybutanoate to phosphohydroxythreonine.
  Evidence for the pathway: by sequence model
Step 5 of 5: Pyridoxine 5'-phosphate synthase, gene pdxJ (LHK_01468), UniProt C1D7L7, EC 2.6.99.2
  3-amino-2-oxopropyl phosphate + 1-deoxy-D-xylulose 5-phosphate = pyridoxine 5'-phosphate + phosphate + 2 H2O + H(+) [RHEA:15265]
  Location: Cytoplasm
  Evidence for the pathway: by sequence model
